MNXR119663: reaction in the MetaNetX namespace

Reaction: 2-oxocyclopiazonate (MNXM1368254) + an oxidized flavin (MNXM729100) + H2O (WATER) = a reduced flavin (MNXM728238) + O2 (MNXM735438) + alpha-cyclopiazonate (MNXM736223)
Not balanced or not checked.
Compounds:
- 2-oxocyclopiazonate (MNXM1368254; metacycM:CPD-17093), C20H19N2O4, charge -1, SMILES C/C([O-])=C1\C(=O)[C@@H]2[C@H]3C4C(=O)NC5=CC=CC(=C54)C[C@H]3C(C)(C)N2C1=O
- an oxidized flavin (MNXM729100; chebi:60531), C12H8N4O2*, charge -1, SMILES [*]N1C2=CC(C)=C(C)C=C2N=C2C(=O)[N-]C(=O)N=C21
- H2O (WATER; mnx:WATER), H2O, charge 0, SMILES [H]O[H]
- a reduced flavin (MNXM728238; chebi:62787), C12H11N4O2*, charge 0, SMILES [*]N1C2=CC(C)=C(C)C=C2NC2=C1NC(=O)NC2=O
- O2 (MNXM735438; chebi:15379), O2, charge 0, SMILES O=O
- alpha-cyclopiazonate (MNXM736223; chebi:58256), C20H19N2O3, charge -1, SMILES C/C([O-])=C1\C(=O)[C@@H]2[C@H]3C4=CNC5=CC=CC(=C54)C[C@H]3C(C)(C)N2C1=O
EC numbers: 1.14.14

The same reaction in each source database:
- MetaCyc RXN-15836: alpha-cyclopiazonate + a reduced [NADPH-hemoprotein reductase] + dioxygen => 2-oxocyclopiazonate + an oxidized [NADPH-hemoprotein reductase] + H2O
